7-Carboxy-7-carbaguanine (cpd21481) in ModelSEED biochemistry

formula C7H5N4O3, charge -1, mass 194.0; SMILES Nc1nc2[nH]cc(C(=O)[O-])c2c(=O)[nH]1; InChIKey XIUIRSLBMMTDSK-UHFFFAOYSA-M

Synonyms: 2-amino-4-oxo-4,7-dihydro-3H-pyrrolo[2,3-d]pyrimidine-5-carboxylate; 7-Carboxy-7-deazaguanine; 7-carboxy-7-deazaguanine; 7-deaza-7-carboxylatoguanine

KEGG C20248; MetaCyc CPD-13043; ChEBI 61036

Formed in:
- S-Adenosyl-L-methionine + 2 H+ + 6-Carboxy-5,6,7,8-tetrahydropterin => NH3 + L-Methionine + 5'-Deoxyadenosine + 7-Carboxy-7-carbaguanine (rxn26438, EC 4.3.99.-)
- H+ + 6-Carboxy-5,6,7,8-tetrahydropterin => NH3 + 7-Carboxy-7-carbaguanine (rxn39964, EC 4.3.99.3)
Consumed in:
- ATP + NH3 + 7-Carboxy-7-carbaguanine => H2O + ADP + Phosphate + H+ + 7-Cyano-7-deazaguanine (rxn16824, EC 6.3.4.20)